An enzyme

[Reaction]
  N-isopropylammelide + H2O = cyanuric acid + isopropylamine

[Reactions in KEGG]
  Ammelide + H2O <=> Cyanuric acid + Ammonia (R06967)
  N-Isopropylammelide + H2O <=> Cyanuric acid + Isopropylamine (R05560)

[Substrates]
  N-isopropylammelide; H2O

[Products]
  cyanuric acid; isopropylamine

[Pathways]
  Atrazine degradation (map00791)
  Metabolic pathways (map01100)
  Microbial metabolism in diverse environments (map01120)

This enzyme is N-isopropylammelide isopropylaminohydrolase.
EC 3.5.4.42
Class: Hydrolases > Acting on carbon-nitrogen bonds, other than peptide bonds > In cyclic amidines
Systematic name: N-isopropylammelide isopropylaminohydrolase
Also called: atzC (gene name)

[Comment]
  Requires Zn2+. This bacterial enzyme is involved in degradation of the herbicide atrazine. It can hydrolyse other N-substituted amino dihydroxy-s-triazine molecules, and prefers substrates with linear N-alkyl groups to those with branched alkyl groups.

[Orthologs]
  N-isopropylammelide isopropylaminohydrolase (atzC, K08710)

[History]
  EC 3.5.4.42 created 2000 as EC 3.5.99.4, transferred 2016 to EC 3.5.4.42

[References]
  Sadowsky MJ et al. AtzC is a new member of the amidohydrolase protein superfamily and is homologous to other atrazine-metabolizing enzymes. J Bacteriol 180:152-8 (1998) PMID:9422605
  Shapir N et al. Purification, substrate range, and metal center of AtzC: the N-isopropylammelide  aminohydrolase involved in bacterial atrazine metabolism. J Bacteriol 184:5376-84 (2002) PMID:12218024
  Balotra S et al. X-Ray Structure and Mutagenesis Studies of the N-Isopropylammelide Isopropylaminohydrolase, AtzC. PLoS One 10:e0137700 (2015) PMID:26390431
